Pathway: urea degradation
Organism: Pseudomonas syringae pv. tomato (strain ATCC BAA-871 / DC3000)

Class: Nitrogen metabolism

Sub-pathway: CO(2) and NH(3) from urea (urease route)
Step 1 of 1: Urease subunit gamma, gene ureA (PSPTO_4891), UniProt Q87VP4, EC 3.5.1.5
  urea + 2 H2O + H(+) = hydrogencarbonate + 2 NH4(+) [RHEA:20557]
  Location: Cytoplasm
  Evidence for the pathway: by sequence model
Step 1 of 1: Urease subunit gamma/beta, gene ureAB (PSPTO_2411), UniProt Q883F3, EC 3.5.1.5
  urea + 2 H2O + H(+) = hydrogencarbonate + 2 NH4(+) [RHEA:20557]
  Location: Cytoplasm
  Evidence for the pathway: by sequence model
Step 1 of 1: Urease subunit beta, gene ureB (PSPTO_4894), UniProt Q87VP1, EC 3.5.1.5
  urea + 2 H2O + H(+) = hydrogencarbonate + 2 NH4(+) [RHEA:20557]
  Location: Cytoplasm
  Evidence for the pathway: by sequence model
Step 1 of 1: Urease subunit alpha, gene ureC (PSPTO_4895), UniProt Q87VP0, EC 3.5.1.5
  urea + 2 H2O + H(+) = hydrogencarbonate + 2 NH4(+) [RHEA:20557]
  Cofactors: Ni cation
  Location: Cytoplasm
  Evidence for the pathway: by sequence model
